MNXR166431: acyl-CoA 11-(Z)-desaturase

Reaction: 2 Fe(II)-[cytochrome b5] (MNXM1090125) + an 11,12-saturated fatty acyl-CoA (MNXM147037) + O2 (MNXM735438) = 2 Fe(III)-[cytochrome b5] (MNXM1090126) + an (11Z)-Delta(11)-fatty acyl-CoA (MNXM146526) + 2 H2O (WATER)
Not balanced or not checked.
Compounds:
- Fe(II)-[cytochrome b5] (MNXM1090125; rheaG:10438)
- an 11,12-saturated fatty acyl-CoA (MNXM147037; chebi:84948), C33H53N7O17P3S*, charge -4, SMILES [*]CCCCCCCCCCCC(=O)SCCNC(=O)CCNC(=O)[C@H](O)C(C)(C)COP(=O)([O-])OP(=O)([O-])OC[C@H]1O[C@@H](N2C=NC3=C2N=CN=C3N)[C@H](O)[C@@H]1OP(=O)([O-])[O-]
- O2 (MNXM735438; chebi:15379), O2, charge 0, SMILES O=O
- Fe(III)-[cytochrome b5] (MNXM1090126; rheaG:10439)
- an (11Z)-Delta(11)-fatty acyl-CoA (MNXM146526; chebi:84947), C33H51N7O17P3S*, charge -4, SMILES [*]/C=C\CCCCCCCCCC(=O)SCCNC(=O)CCNC(=O)[C@H](O)C(C)(C)COP(=O)([O-])OP(=O)([O-])OC[C@H]1O[C@@H](N2C=NC3=C2N=CN=C3N)[C@H](O)[C@@H]1OP(=O)([O-])[O-]
- H2O (WATER; mnx:WATER), H2O, charge 0, SMILES [H]O[H]
EC numbers: 1.14.19.5 (acyl-CoA 11-(Z)-desaturase)

The same reaction in each source database:
- Rhea 25852: an 11,12-saturated fatty acyl-CoA + 2 Fe(II)-[cytochrome b5] + O2 + 2 H(+) = an (11Z)-Delta(11)-fatty acyl-CoA + 2 Fe(III)-[cytochrome b5] + 2 H2O
